# TIM9-TIM10-TIM12 mitochondrial intermembrane space protein transporter complex
Organism: Saccharomyces cerevisiae S288C
Complex Portal accession: CPX-2950
Also called: TIM9-TIM10-TIM12 complex

Facilitates transport of hydrophobic precursors of a distinct subgroup of inner membrane proteins through the aqueous intermembrane space as they exit the TOM40 channel complex (CPX-474) in the outer membrane. Functions as a chaperone to maintain the hydrophobic membrane proteins in an import competent state and escort substrates to the TIM22 insertion complex (CPX-1629), which mediates protein insertion into the membrane.

Gene Ontology: mitochondrial intermembrane space protein transporter complex (GO:0042719); mitochondrion (GO:0005739)

Components:
1. TIM9 (Mitochondrial import inner membrane translocase subunit TIM9, UniProt O74700)
2. TIM12 (Mitochondrial import inner membrane translocase subunit TIM12, UniProt P32830)
3. TIM10 (Mitochondrial import inner membrane translocase subunit TIM10, UniProt P87108)

Evidence: biological system reconstruction evidence based on inference from background scientific knowledge used in manual assertion (ECO:0005547)